Reaction catalysed:
- (9Z,12Z,15Z)-octadecatrienoate + O2 = (9R,10E,12Z,15Z)-9-hydroperoxyoctadeca-10,12,15-trienoate
Rhea reactions: (9Z,12Z,15Z)-octadecatrienoate + O2 = (9R,10E,12Z,15Z)-9-hydroperoxyoctadeca-10,12,15-trienoate (RHEA:31687); (9Z,12Z)-octadecadienoate + O2 = (9R)-hydroperoxy-(10E,12Z)-octadecadienoate (RHEA:31691)
Cofactors recorded on its proteins: heme b (1)
Pathways recorded on its proteins:
- Lipid metabolism; oxylipin biosynthesis (1)

Swiss-Prot proteins (2 in 2 organisms):
- Fusarium oxysporum (strain Fo5176) (Fusarium vascular wilt): FOXB_09952 (P0DYL6)
- Nostoc sp. (strain PCC 7120 / SAG 25.82 / UTEX 2576): all8020 (Q8YK97)

This is EC 1.13.11.61, linolenate 9R-lipoxygenase.
Other names: (9R)-LOX; linoleate 9R-dioxygenase
Class: Oxidoreductases (EC 1.-.-.-) > Acting on single donors with incorporation of molecular oxygen (oxygenases). The oxygen incorporated need not be derived from O2 (EC 1.13.-.-) > With incorporation of two atoms of oxygen (EC 1.13.11.-)
Comments:
- In cyanobacteria the enzyme is involved in oxylipin biosynthesis.
- The enzyme also converts linoleate to (9R,10E,12Z)-9-hydroperoxyoctadeca-10,12-dienoate.
